A KEGG ortholog group

Pathways
- ABC transporters (map02010)

Functional classification
- KEGG Orthology (KO) > Brite Hierarchies > Protein families: signaling and cellular processes > Transporters
- Transporters > ABC transporters, prokaryotic type > Mineral and organic ion transporters > Molybdate/tungstate transporter

The ortholog described above: molybdate/tungstate transport system permease protein
KEGG ortholog K15496
Symbol: wtpB

Cross-references
- COG: COG0555
- TC: 3.A.1.6.5 3.A.1.6.6 3.A.1.6.8 3.A.1.6.9

References
- Bevers LE et al. Tungsten transport protein A (WtpA) in Pyrococcus furiosus: the first member of a new class of tungstate and molybdate transporters. J Bacteriol 188:6498-505 (2006) doi:10.1128/JB.00548-06
